Ortholog: solute carrier organic anion transporter family, member 1B
KEGG ortholog K05043
Symbol: SLCO1B

Pathways:
  Bile secretion (map04976)
  Folate transport and metabolism (map04981)

Diseases:
  Hyperbilirubinemia (H00208)
  Rotor syndrome (H02057)

Functional classification:
  KEGG Orthology (KO) > Brite Hierarchies > Protein families: signaling and cellular processes > Transporters
  Transporters > Solute carrier family (SLC) > SLC21/ASLCO: Organic anion transporter

Genes in model organisms:
  Homo sapiens (human): SLCO1B1, SLCO1B3-SLCO1B7, SLCO1B3
  Mus musculus (house mouse): Slco1b2
  Rattus norvegicus (rat): Slco1b2

Cross-references:
  GO: 0015347
  TC: 2.A.60.1.5 2.A.60.1.8 2.A.60.1.12

References:
  Hagenbuch B and Meier PJ. Organic anion transporting polypeptides of the OATP/ SLC21 family: phylogenetic classification as OATP/ SLCO superfamily, new nomenclature and molecular/functional properties. Pflugers Arch 447:653-65 (2004) doi:10.1007/s00424-003-1168-y
  Michalski C et al. A naturally occurring mutation in the SLC21A6 gene causing impaired membrane localization of the hepatocyte uptake transporter. J Biol Chem 277:43058-63 (2002) doi:10.1074/jbc.M207735200
